Organism: Xylella fastidiosa (strain M12)

Sub-pathway: L-glutamate 5-semialdehyde from L-glutamate
Step 1 of 2: Glutamate 5-kinase, gene proB (Xfasm12_0320), UniProt B0U207, EC 2.7.2.11
  L-glutamate + ATP = L-glutamyl 5-phosphate + ADP [RHEA:14877]
  Location: Cytoplasm
  Evidence for the pathway: by sequence model
Step 2 of 2: Gamma-glutamyl phosphate reductase, gene proA (Xfasm12_0321), UniProt B0U208, EC 1.2.1.41
  L-glutamate 5-semialdehyde + phosphate + NADP(+) = L-glutamyl 5-phosphate + NADPH + H(+) [RHEA:19541]
  Location: Cytoplasm
  Evidence for the pathway: by sequence model

Pathway: L-proline biosynthesis (amino-acid biosynthesis) in Xylella fastidiosa (strain M12).
